Organism: Homo sapiens
Source: HPMR, functional category of intercellular communication
Parent category: receptor

Members (24):
ASGR1, ASGR2, CD207, CD248, CLEC10A, CLEC12A, CLEC1B, CLEC2D, CLEC4M, CLEC5A, COLEC12, DGCR2, FCER2, FOLR1, IGF2R, KLRB1, KLRF1, LAYN, LY75, MRC1, MRC2, PLA2R1, SCARB1, THBD

Category: scavenger